MNXR162906: reaction in the MetaNetX namespace

Reaction: Alkane (MNXM1092552) + Rubredoxin reduced (MNXM147610) + O2 (MNXM735438) = Primary alcohol (MNXM1094046) + Rubredoxin oxidized (MNXM147609)
Not balanced or not checked.
Compounds:
- Alkane (MNXM1092552; biggM:alkane)
- Rubredoxin reduced (MNXM147610; biggM:rdxr)
- O2 (MNXM735438; chebi:15379), O2, charge 0, SMILES O=O
- Primary alcohol (MNXM1094046; biggM:primAlc)
- Rubredoxin oxidized (MNXM147609; biggM:rdxo)

The same reaction in each source database:
- BiGG TAM5: Rubredoxin oxidized + Primary alcohol = O2 O2 + Rubredoxin reduced + Alkane
